Curated chemical-gene interactions, Comparative Toxicogenomics Database (part 2 of 2)
Organism: Rattus norvegicus

- [the compound results in increased abundance of Nickel] which results in increased expression of LEPR mRNA (PMID 31734292)
- [the compound results in increased abundance of Nickel] which results in decreased expression of MAPK14 mRNA (PMID 31734292)
- [the compound results in increased abundance of Nickel] which results in decreased expression of MDC1 mRNA (PMID 31734292)
- [the compound results in increased abundance of Nickel] which results in increased expression of MED12L mRNA (PMID 31734292)
- [the compound results in increased abundance of Nickel] which results in decreased expression of MIR125B1 mRNA (PMID 31734292)
- [the compound results in increased abundance of Nickel] which results in increased expression of MIR130B mRNA (PMID 31734292)
- [the compound results in increased abundance of Nickel] which results in increased expression of MIR132 mRNA (PMID 31734292)
- [the compound results in increased abundance of Nickel] which results in increased expression of MIR133B mRNA (PMID 31734292)
- [the compound results in increased abundance of Nickel] which results in increased expression of MIR139 mRNA (PMID 31734292)
- [the compound results in increased abundance of Nickel] which results in increased expression of MIR147 mRNA (PMID 31734292)
- [the compound results in increased abundance of Nickel] which results in increased expression of MIR154 mRNA (PMID 31734292)
- [the compound results in increased abundance of Nickel] which results in decreased expression of MIR181B1 mRNA (PMID 31734292)
- [the compound results in increased abundance of Nickel] which results in increased expression of MIR210 mRNA (PMID 31734292)
- [the compound results in increased abundance of Nickel] which results in increased expression of MIR212 mRNA (PMID 31734292)
- [the compound results in increased abundance of Nickel] which results in decreased expression of MIR23B mRNA (PMID 31734292)
- [the compound results in increased abundance of Nickel] which results in decreased expression of MIR27A mRNA (PMID 31734292)
- [the compound results in increased abundance of Nickel] which results in decreased expression of MIR3074 mRNA (PMID 31734292)
- [the compound results in increased abundance of Nickel] which results in decreased expression of MIR3120 mRNA (PMID 31734292)
- [the compound results in increased abundance of Nickel] which results in increased expression of MIR3120 mRNA (PMID 31734292)
- [the compound results in increased abundance of Nickel] which results in decreased expression of MIR32 mRNA (PMID 31734292)
- [the compound results in increased abundance of Nickel] which results in increased expression of MIR320A mRNA (PMID 31734292)
- [the compound results in increased abundance of Nickel] which results in increased expression of MIR322 mRNA (PMID 31734292)
- [the compound results in increased abundance of Nickel] which results in increased expression of MIR376B mRNA (PMID 31734292)
- [the compound results in increased abundance of Nickel] which results in increased expression of MIR503 mRNA (PMID 31734292)
- [the compound results in increased abundance of Nickel] which results in increased expression of MIR708 mRNA (PMID 31734292)
- [the compound results in increased abundance of Nickel] which results in decreased expression of MIR760 mRNA (PMID 31734292)
- [the compound results in increased abundance of Nickel] which results in decreased expression of MIRLET7C-1 mRNA (PMID 31734292)
- Acetylcysteine inhibits the reaction [the compound results in increased expression of NLRP3 mRNA] (PMID 39515573)
- Acetylcysteine inhibits the reaction [the compound results in increased expression of NLRP3 protein] (PMID 39515573)
- benzyloxycarbonyltyrosyl-valyl-alanyl-aspartic acid fluoromethyl ketone inhibits the reaction [the compound results in increased expression of NLRP3 mRNA] (PMID 39515573)
- benzyloxycarbonyltyrosyl-valyl-alanyl-aspartic acid fluoromethyl ketone inhibits the reaction [the compound results in increased expression of NLRP3 protein] (PMID 39515573)
- Ascorbic Acid inhibits the reaction [the compound results in increased activity of NOS2 protein] (PMID 23463385)
- [the compound results in increased abundance of Nickel] which results in decreased expression of NR1H3 mRNA (PMID 31734292)
- [the compound results in increased abundance of Nickel] which results in increased expression of NUP214 mRNA (PMID 31734292)
- [the compound results in increased abundance of Nickel] which results in decreased expression of PHF1 mRNA (PMID 31734292)
- [the compound results in increased abundance of Nickel] which results in decreased expression of PHF12 mRNA (PMID 31734292)
- Acetylcysteine inhibits the reaction [the compound results in increased expression of PYCARD mRNA] (PMID 39515573)
- Acetylcysteine inhibits the reaction [the compound results in increased expression of PYCARD protein] (PMID 39515573)
- benzyloxycarbonyltyrosyl-valyl-alanyl-aspartic acid fluoromethyl ketone inhibits the reaction [the compound results in increased expression of PYCARD mRNA] (PMID 39515573)
- benzyloxycarbonyltyrosyl-valyl-alanyl-aspartic acid fluoromethyl ketone inhibits the reaction [the compound results in increased expression of PYCARD protein] (PMID 39515573)
- [the compound results in increased abundance of Nickel] which results in decreased expression of ROBO2 mRNA (PMID 31734292)
- [the compound results in increased abundance of Nickel] which results in increased expression of SIK1 mRNA (PMID 31734292)
- [the compound results in increased abundance of Nickel] which results in increased expression of SMURF1 mRNA (PMID 31734292)
- [the compound results in increased abundance of Nickel] which results in increased expression of SRC mRNA (PMID 31734292)
- Acetylcysteine inhibits the reaction [the compound results in decreased expression of STAR mRNA] (PMID 29567110)
- Acetylcysteine inhibits the reaction [the compound results in decreased expression of STAR protein] (PMID 29567110)
- pyrazolanthrone inhibits the reaction [the compound results in decreased expression of STAR mRNA] (PMID 29567110)
- pyrazolanthrone inhibits the reaction [the compound results in decreased expression of STAR protein] (PMID 29567110)
- SB 203580 inhibits the reaction [the compound results in decreased expression of STAR mRNA] (PMID 29567110)
- SB 203580 inhibits the reaction [the compound results in decreased expression of STAR protein] (PMID 29567110)
- TEMPO inhibits the reaction [the compound results in decreased expression of STAR mRNA] (PMID 29567110)
- TEMPO inhibits the reaction [the compound results in decreased expression of STAR protein] (PMID 29567110)
- U 0126 inhibits the reaction [the compound results in decreased expression of STAR mRNA] (PMID 29567110)
- U 0126 inhibits the reaction [the compound results in decreased expression of STAR protein] (PMID 29567110)
- [the compound results in increased abundance of Nickel] which results in decreased expression of STAT5B mRNA (PMID 31734292)
- [the compound results in increased abundance of Nickel] which results in decreased expression of TAP1 mRNA (PMID 31734292)
- [the compound results in increased abundance of Nickel] which results in decreased expression of TGFA mRNA (PMID 31734292)
- benzyloxycarbonyltyrosyl-valyl-alanyl-aspartic acid fluoromethyl ketone inhibits the reaction [the compound results in increased expression of TP53 mRNA] (PMID 39515573)
- benzyloxycarbonyltyrosyl-valyl-alanyl-aspartic acid fluoromethyl ketone inhibits the reaction [the compound results in increased expression of TP53 protein] (PMID 39515573)
- [the compound results in increased abundance of Nickel] which results in decreased expression of VWA3B mRNA (PMID 31734292)
- [the compound results in increased abundance of Nickel] which results in decreased expression of WNT4 mRNA (PMID 31734292)
- [the compound results in increased abundance of Nickel] which results in decreased expression of ZMYM3 mRNA (PMID 31734292)

Effects on cell and tissue processes:
- the compound results in increased alkaline phosphatase activity, in Liver (PMID 24112957)
- troxerutin inhibits the reaction [the compound results in increased alkaline phosphatase activity], in Liver (PMID 24112957)
- the compound results in increased apoptotic DNA fragmentation, in Liver (PMID 34612572)
- Selenium inhibits the reaction [the compound results in increased apoptotic DNA fragmentation], in Liver (PMID 34612572)
- Acetylcysteine inhibits the reaction [the compound results in increased apoptotic process], in Leydig Cells, Cells, Cultured (PMID 28296042)
- the compound results in increased apoptotic process, in Leydig Cells, Cells, Cultured (PMID 28296042)
- TEMPO inhibits the reaction [the compound results in increased apoptotic process], in Leydig Cells, Cells, Cultured (PMID 28296042)
- the compound results in increased glutathione metabolic process, in Liver (PMID 34612572)
- [the compound results in increased glutathione metabolic process] which results in decreased abundance of Glutathione, in Liver (PMID 34612572)
- Selenium inhibits the reaction [the compound results in increased glutathione metabolic process], in Liver (PMID 34612572)
- Selenium inhibits the reaction [[the compound results in increased glutathione metabolic process] which results in decreased abundance of Glutathione], in Liver (PMID 34612572)
- [[Vanadium co-treated with the compound] affects glutathione metabolic process] which results in decreased abundance of Glutathione, in Trachea, Epithelial Cells, Cells, Cultured (PMID 10484457)
- the compound results in increased lactate dehydrogenase activity, in Liver (PMID 24112957)
- the compound results in increased lactate dehydrogenase activity, in Leydig Cells, Cells, Cultured (PMID 28296042)
- troxerutin inhibits the reaction [the compound results in increased lactate dehydrogenase activity], in Liver (PMID 24112957)
- the compound results in increased lipid oxidation, in Liver (PMID 34612572)
- [the compound results in increased lipid oxidation] which results in increased abundance of Malondialdehyde, in Liver (PMID 34612572)
- Selenium inhibits the reaction [the compound results in increased lipid oxidation], in Liver (PMID 34612572)
- Selenium inhibits the reaction [[the compound results in increased lipid oxidation] which results in increased abundance of Malondialdehyde], in Liver (PMID 34612572)
- the compound results in increased metal ion transport, in Liver (PMID 34612572)
- [the compound results in increased metal ion transport] which results in increased uptake of Nickel, in Liver (PMID 34612572)
- Selenium inhibits the reaction [the compound results in increased metal ion transport], in Liver (PMID 34612572)
- Selenium inhibits the reaction [[the compound results in increased metal ion transport] which results in increased uptake of Nickel], in Liver (PMID 34612572)
- the compound results in increased negative regulation of phosphatidylinositol 3-kinase activity, in Liver (PMID 34612572)
- Selenium inhibits the reaction [the compound results in increased negative regulation of phosphatidylinositol 3-kinase activity], in Liver (PMID 34612572)
- the compound results in increased negative regulation of protein kinase B signaling, in Liver (PMID 34612572)
- Selenium inhibits the reaction [the compound results in increased negative regulation of protein kinase B signaling], in Liver (PMID 34612572)
- Ascorbic Acid inhibits the reaction [the compound results in increased nitric oxide biosynthetic process], in Serum (PMID 23463385)
- Ascorbic Acid inhibits the reaction [the compound results in increased nitric oxide biosynthetic process], in Lung (PMID 23463385)
- the compound results in increased nitric oxide biosynthetic process, in Serum (PMID 23463385)
- the compound results in increased nitric oxide biosynthetic process, in Lung (PMID 23463385)
- benzyloxycarbonyltyrosyl-valyl-alanyl-aspartic acid fluoromethyl ketone inhibits the reaction [the compound results in increased positive regulation of apoptotic process], in Heart, Myocardium, Myocytes, Cardiac, Cell Line (PMID 39515573)
- the compound results in increased positive regulation of apoptotic process, in Heart, Myocardium, Myocytes, Cardiac, Cell Line (PMID 39515573)
- the compound results in increased positive regulation of inflammatory response, in Heart, Myocardium, Myocytes, Cardiac, Cell Line (PMID 39515573)
- benzyloxycarbonyltyrosyl-valyl-alanyl-aspartic acid fluoromethyl ketone inhibits the reaction [the compound results in increased positive regulation of pyroptosis], in Heart, Myocardium, Myocytes, Cardiac, Cell Line (PMID 39515573)
- the compound results in increased positive regulation of pyroptosis, in Heart, Myocardium, Myocytes, Cardiac, Cell Line (PMID 39515573)
- Acetylcysteine inhibits the reaction [the compound results in increased positive regulation of reactive oxygen species biosynthetic process], in Heart, Myocardium, Myocytes, Cardiac, Cell Line (PMID 39515573)
- the compound results in increased positive regulation of reactive oxygen species biosynthetic process, in Heart, Myocardium, Myocytes, Cardiac, Cell Line (PMID 39515573)
- the compound results in increased positive regulation of superoxide dismutase activity, in Liver (PMID 34612572)
- Selenium inhibits the reaction [the compound results in increased positive regulation of superoxide dismutase activity], in Liver (PMID 34612572)
- Acetylcysteine inhibits the reaction [the compound results in increased reactive oxygen species biosynthetic process], in Leydig Cells, Cells, Cultured (PMID 28296042, 29567110)
- the compound results in increased reactive oxygen species biosynthetic process, in Leydig Cells, Cells, Cultured (PMID 28296042, 29567110)
- TEMPO inhibits the reaction [the compound results in increased reactive oxygen species biosynthetic process], in Leydig Cells, Cells, Cultured (PMID 28296042, 29567110)
- Acetylcysteine inhibits the reaction [[CGA protein co-treated with the compound] results in decreased testosterone biosynthetic process], in Leydig Cells, Cells, Cultured (PMID 29567110)
- [CGA protein co-treated with the compound] results in decreased testosterone biosynthetic process, in Leydig Cells, Cells, Cultured (PMID 29567110)
- the compound results in decreased testosterone biosynthetic process, in Leydig Cells, Cells, Cultured (PMID 29567110)
- SB 203580 inhibits the reaction [the compound results in decreased testosterone biosynthetic process], in Leydig Cells, Cells, Cultured (PMID 29567110)
- TEMPO inhibits the reaction [[CGA protein co-treated with the compound] results in decreased testosterone biosynthetic process], in Leydig Cells, Cells, Cultured (PMID 29567110)
- U 0126 inhibits the reaction [the compound results in decreased testosterone biosynthetic process], in Leydig Cells, Cells, Cultured (PMID 29567110)
- [CGA protein co-treated with the compound] results in decreased testosterone secretion, in Leydig Cells, Cells, Cultured (PMID 29567110)
- [the compound results in increased abundance of Nickel] which results in increased vacuole organization, in Leydig Cells, Cells, Cultured (PMID 31734292)

Compound: nickel sulfate (MeSH C029938)
